nanog (ZFIN:ZDB-GENE-030131-5486)
GO-CAM causal activity model. Organism: Danio rerio.

Annotated activities:
- nanog has identical protein binding; input nanog [physical interaction: PMID 21967637]
- nanog acts causally upstream of or within regulation of germ cell proliferation [mutant phenotype: PMID 27125179]
- nanog acts causally upstream of or within gastrulation [mutant phenotype: PMID 22421047]
- nanog acts causally upstream of or within epiboly [mutant phenotype: PMID 21967637]
- nanog acts causally upstream of or within endoderm formation [mutant phenotype: PMID 22421047]
- nanog acts causally upstream of or within regulation of DNA-templated transcription [genetic interaction: PMID 22421047]
- nanog has sequence-specific DNA binding [direct assay: PMID 22421047]